Curated chemical-gene interactions, Comparative Toxicogenomics Database
Organism: Pelophylax nigromaculatus

The compound results in increased expression of mRNA:
- KLF9, MMP2, SHH, THIBZ, THRB (PMID 29146198)

Interactions in context:
- the compound inhibits the reaction [Triiodothyronine results in increased expression of DIO3 mRNA] (PMID 29146198)
- the compound inhibits the reaction [Triiodothyronine results in increased expression of KLF9 mRNA] (PMID 29146198)
- the compound promotes the reaction [Triiodothyronine results in increased expression of SHH mRNA] (PMID 29146198)
- the compound affects the reaction [Triiodothyronine results in increased expression of THIBZ mRNA] (PMID 29146198)
- the compound affects the reaction [Triiodothyronine results in increased expression of THRB mRNA] (PMID 29146198)

Effects on cell and tissue processes:
- the compound results in increased negative regulation of neuronal action potential, in Sciatic Nerve (PMID 28955742)
- the compound results in decreased neuronal action potential propagation, in Sciatic Nerve (PMID 28955742)

Compound: bisphenol A (MeSH C006780)
